Candidate Homo sapiens genes, from OCR of the figure and alias matching: SRF, FLNA, MAX, FAS, DAXX, CD14, TAB2, NLK, CACNA1D, RASGRP3, KRAS, TGFBR1, TGFB1, NR4A1

Caption: Differentially expressed gene-enriched subpathway in the MAPK signaling pathway (path:04010). The six differentially expressed genes are indicated by a black star in the entire origin pathway. The subpathway structures of path:04010_2, path:04010_5 and path:04010_8 generated by Subpathway package are also shown. MAPK, mitogen-activated protein kinase.
Paper: Functional analysis of the mRNA profile of neutrophil gelatinase-associated lipocalin overexpression in esophageal squamous cell carcinoma using multiple bioinformatic tools. BING-LI WU, et al. Mol Med Rep. 2014 Oct;10(4):1800-1812. PMC4148386, F3
Pathway figure: MAPK signaling pathway
